Relations of Homo sapiens PTPN20 in Comparative Toxicogenomics Database, through Pathway Commons
This database curates links between chemicals and genes. Its gene-to-gene pairs are inferred by rule, often only because both genes are linked to the same chemical, so the cited papers may not show a direct effect.

PTPN20 is affected by CGP 52608 [PMID 28238834]; N(alpha)-methyl-L-tryptophan [PMID 31054353]; aflatoxin B1 [PMID 27153756]; benzo[a]pyrene [PMID 22316170, 27901495]; zoledronic acid [PMID 24714768].
PTPN20 is in a complex with RORA.